Regulon: SAH_riboswitch regulon
Species: Methylophilales bacterium HTCC2181
Database: RegPrecise 3
Biological process: Methionine metabolism
Effector: S-adenosylhomocysteine
Regulator family: RF01057
Regulog: SAH_riboswitch - Various betaproteobacteria
Regulator type: RNA regulatory element
Size: 2 genes in 1 operons
Method: comparative genomics reconstruction; positions are relative to the first gene's start codon

Regulated operons:
Operon ahcY-metF
  Element: TATTACCGAGGAACG... at -138 (score 30.7)
  ahcY (MB2181_00490): Adenosylhomocysteinase (EC 3.3.1.1)
  metF (MB2181_00485): 5,10-methylenetetrahydrofolate reductase (EC 1.5.1.20)
